Regulated entity: SORT1
Type: protein
Organism: Homo sapiens
Identifier: Q99523
Protein name: Sortilin

Curated causal relations that act on it:
AP-1 complex (complex: AP1G1, AP1S1, AP1B1, AP1M1) up-regulates the quantity of SORT1 by binding.
  Evidence (PMID 31767632; Homo sapiens, HEK-293 cell): The short intracellular domain of sortilin binds several cytoplasmic adaptor proteins (e.g., the AP-1 complex and GGA1 to -3), most of which target two well-defined motifs: a C-terminal acidic cluster dileucine motif and a YXXΦ motif in the proximal third of the domain. Both motifs contribute to endocytosis as well as Golgi-endosome trafficking of sortilin.

CSNK2B (Casein kinase II subunit beta) stabilizes SORT1 by phosphorylation at Ser825 (KSGYHDDsDEDLLE).
  Evidence (PMID 25805502; Mus musculus, AML-12 cell): Phosphorylation of Ser-825 is required for insulin to induce Sort1 in AML12 cells. LC-MS/MS analysis further revealed that serine phosphorylation of Sort1 protein was required for insulin induction of Sort1 in a casein kinase 2-dependent manner and that inhibition of PI3K signaling or prevention of Sort1 phosphorylation accelerated proteasome-dependent Sort1 degradation.

PAK1 (Serine/threonine-protein kinase PAK 1) down-regulates the activity of SORT1 by phosphorylation at Ser793 (RFLVHRYsVLQQHAE).
  Evidence (PMID 31767632; Homo sapiens, HEK-293 cell): PAKs specifically phosphorylate Ser15 of the sortilin-cd and alter its trafficking. It can be concluded that PAK1-3 may indeed instigate the phosphorylation of sortilin and that they target a single serine residue (Ser15) located in the kinase domain-binding site of the sortilin-cd. Full-length sortilins with the serine at position 793 (residue 15 in the cytoplasmic domain) (for the sequence, see Fig. 2). Phosphorylation (Ser15) downregulates the sortilin–AP-1 interaction.

PAK2 (Serine/threonine-protein kinase PAK 2) down-regulates the activity of SORT1 by phosphorylation at Ser793 (RFLVHRYsVLQQHAE).
  Evidence (PMID 31767632; Homo sapiens, HEK-293 cell): PAKs specifically phosphorylate Ser15 of the sortilin-cd and alter its trafficking. It can be concluded that PAK1-3 may indeed instigate the phosphorylation of sortilin and that they target a single serine residue (Ser15) located in the kinase domain-binding site of the sortilin-cd. Full-length sortilins with the serine at position 793 (residue 15 in the cytoplasmic domain) (for the sequence, see Fig. 2). Phosphorylation (Ser15) downregulates the sortilin–AP-1 interaction.

PAK3 (Serine/threonine-protein kinase PAK 3) down-regulates the activity of SORT1 by phosphorylation at Ser793 (RFLVHRYsVLQQHAE).
  Evidence (PMID 31767632; Homo sapiens, HEK-293 cell): PAKs specifically phosphorylate Ser15 of the sortilin-cd and alter its trafficking. It can be concluded that PAK1-3 may indeed instigate the phosphorylation of sortilin and that they target a single serine residue (Ser15) located in the kinase domain-binding site of the sortilin-cd. Full-length sortilins with the serine at position 793 (residue 15 in the cytoplasmic domain) (for the sequence, see Fig. 2). Phosphorylation (Ser15) downregulates the sortilin–AP-1 interaction.